# 11-deoxycortisol delta5-delat4-isomerase
KEGG reaction R04849
Also called: 17alpha,21-dihydroxypregnenolone:NAD+ 3-oxidoreductase

Equation:
11-Deoxycortisol + H+ + NADH <=> 17alpha,21-Dihydroxypregnenolone + NAD+

Compounds:
NAD+ (C00003, C21H28N7O14P2)
NADH (C00004, C21H29N7O14P2)
H+ (C00080, H)
17alpha,21-Dihydroxypregnenolone (C05487, C21H32O4)
11-Deoxycortisol (C05488, C21H30O4)

Substrate-product pairs:
NAD+ / NADH (RC00001)
17alpha,21-Dihydroxypregnenolone / 11-Deoxycortisol (RC00146)

Pathways:
Steroid hormone biosynthesis (map00140)

Enzymes:
3beta-hydroxy-Delta5-steroid dehydrogenase (EC 1.1.1.145)
steroid Delta-isomerase (EC 5.3.3.1)

Orthologs:
3beta-hydroxy-Delta5-steroid dehydrogenase / steroid Delta-isomerase (HSD3B, K00070): human HSD3B1, HSD3B2

Comment:
multi-step reaction (see R03176+R02644)
